Curated chemical-gene interactions, Comparative Toxicogenomics Database
Organism: Carassius auratus

The compound results in decreased activity of protein:
- ABAT (PMID 15869561)

The compound results in increased expression of mRNA:
- CRH (PMID 15869561)

The compound results in decreased expression of mRNA:
- GABRB2 (PMID 15869561)

Compound: Vigabatrin (MeSH D020888)
